Pathway: CTP biosynthesis via de novo pathway
Organism: Escherichia coli (strain UTI89 / UPEC)

Class: Pyrimidine metabolism

Sub-pathway: UDP from UMP (UMPK route)
Step 1 of 1: Uridylate kinase, gene pyrH (UTI89_C0186), UniProt Q1RG18, EC 2.7.4.22
  UMP + ATP = UDP + ADP [RHEA:24400]
  Regulation: Allosterically activated by GTP. Inhibited by UTP.
  Location: Cytoplasm
  Function: Catalyzes the reversible phosphorylation of UMP to UDP.
  Evidence for the pathway: by sequence model

Sub-pathway: CTP from UDP
Step 2 of 2: CTP synthase, gene pyrG (UTI89_C3149), UniProt Q1R7R3, EC 6.3.4.2
  UTP + L-glutamine + ATP + H2O = CTP + L-glutamate + ADP + phosphate + 2 H(+) [RHEA:26426]
  L-glutamine + H2O = L-glutamate + NH4(+) [RHEA:15889]
  UTP + NH4(+) + ATP = CTP + ADP + phosphate + 2 H(+) [RHEA:16597]
  Regulation: Allosterically activated by GTP, when glutamine is the substrate; GTP has no effect on the reaction when ammonia is the substrate. The allosteric effector GTP functions by stabilizing the protein conformation that binds the tetrahedral intermediate(s) formed during glutamine hydrolysis. Inhibited by the product CTP, via allosteric rather than competitive inhibition.
  Function: Catalyzes the ATP-dependent amination of UTP to CTP with either L-glutamine or ammonia as the source of nitrogen. Regulates intracellular CTP levels through interactions with the four ribonucleotide triphosphates.
  Evidence for the pathway: by sequence model
